Emerging Role of Hedgehog Signaling in Viral Infections
The Emerging Role of Hedgehog Signaling in Viral Infections. Yulin Zhou, et al. Front Microbiol. 2022;13:870316. PMC9023792, F1

The hedgehog (HH) signaling pathway in mammals. In the absence of HH ligands (left side), smoothened (SMO) is inhibited by primary cilium-localized Patched 1 (PTCH1). With the inactivated SMO, full-length GLI2 and GLI3 (GLI2/3) are retained in the cytoplasm by suppressor of fused (SUFU) and phosphorylated by protein kinase A (PKA), casein kinases 1 (CK1), and glycogen synthase kinase 3 (GSK3). Phosphorylated GLI2/3 are proteolytically processed by E3 ubiquitin ligase β-transducin repeat-containing protein, resulting in the production of the repressor form GLIR, which enters the nucleus to suppress the transcription of target genes. In the presence of HH ligands (right side), binding of HH to PTCH1 derepresses SMO. SMO is phosphorylated by CK1 and GRK2 and translocates to the primary cilium. Activated SMO not only inhibits proteolytic processing of GLI2/3 but also promotes the recruitment of GLI2/3-SUFU complex to the tip of the primary cilium, leading to their dissociation and production of the activator form GLIA, a process that might involve Ellis-van Creveld/EVC2. GLIA enters the nucleus as transcription activators and promotes the transcription of target genes that are important for many cellular processes, including cell proliferation, differentiation, survival, and maintenance of stemness.

Automatic matches of the figure's words to Homo sapiens gene names (unchecked): PTCH1, SMO, SUFU, GLI2, GLI3, BCL2, MYC, EVC2, GRK2
Automatic matches of the figure's words to Mus musculus gene names (unchecked): Ptch1, Smo, Sufu, Gli2, Gli3, Bcl2, Gli1, Myc, Evc2, Grk2
